Galnt2 (MGI:MGI:894694)
Organism: Mus musculus
Type: Gene Ontology causal activity model

Annotated activities:
- Galnt2 acts causally upstream of or within protein O-linked glycosylation [PMID 9153242]
- Galnt2 has polypeptide N-acetylgalactosaminyltransferase activity [PMID 9153242]
Other statements:
- Galnt2 (located in Golgi lumen) [PMID 9153242]